# (GlcNAc)8 (Man)3 (Asn)1
KEGG glycan G10710

Properties:
  Mass: 2112 (Asn)
  Composition: (GlcNAc)8 (Man)3 (Asn)1
